Pathway figure: Schematic of the simplified B-cell receptor (BCR) signaling pathway simulated in our Monte Carlo method
Paper: Discrimination of membrane antigen affinity by B cells requires dominance of kinetic proofreading over serial engagement. Philippos K Tsourkas, et al. Cell Mol Immunol. 2012 Jan;9(1):62-74. PMC3756518, F1
Possible Homo sapiens genes, matched automatically to the figure's text: BCR, LYN, PAM, SYK

Caption: Schematic of the simplified B-cell receptor (BCR) signaling pathway simulated in our Monte Carlo method. Antigen may bind to BCR with probability pon(BA) (a). If the same antigen molecule has stayed bound to the BCR for a threshold length of time µ (b), Lyn may bind to either the Ig-α or Ig-β subunit with probability pon(Lyn) (c) and phosphorylate both with probability pphos(Ig-α) and pphos(Ig-β), respectively (d). Once the Ig-α or Ig-β subunits are phosphorylated (e), Syk may bind to them with probability pon(Syk) (f) and become phosphorylated with probability pphos(Syk) (g). Syk may detach with probability poff(Syk) (h) regardless of the outcome of the phosphorylation trial. Subsequent antigen binding may occur, but without any consequences as far as the phosphorylation of the Ig-α or Ig-β subunits is concerned (h).
